MNXR181809: aldehyde dehydrogenase [NAD(P)+]

Reaction: NADH + (15Z)-tetracosenoate = tetracosanal + NAD(+) + H2O
Not balanced or not checked.
Compounds:
- NADH (MNXM10; chebi:57945), C21H27N7O14P2, charge -2, SMILES NC(=O)C1=CN([C@@H]2O[C@H](COP(=O)([O-])OP(=O)([O-])OC[C@H]3O[C@@H](N4C=NC5=C4N=CN=C5N)[C@H](O)[C@@H]3O)[C@@H](O)[C@H]2O)C=CC1
- (15Z)-tetracosenoate (MNXM1108399; chebi:32392), C24H45O2, charge -1, SMILES CCCCCCCC/C=C\CCCCCCCCCCCCCC(=O)[O-]
- tetracosanal (MNXM83810; chebi:169310), C24H48O, charge 0, SMILES CCCCCCCCCCCCCCCCCCCCCCCC=O
- NAD(+) (MNXM8; chebi:57540), C21H26N7O14P2, charge -1, SMILES NC(=O)C1=CC=C[N+]([C@@H]2O[C@H](COP(=O)([O-])OP(=O)([O-])OC[C@H]3O[C@@H](N4C=NC5=C4N=CN=C5N)[C@H](O)[C@@H]3O)[C@@H](O)[C@H]2O)=C1
- H2O (WATER; mnx:WATER), H2O, charge 0, SMILES [H]O[H]
EC numbers: 1.2.1.5 (aldehyde dehydrogenase [NAD(P)(+)])

The same reaction in each source database:
- ModelSEED rxn36492 (aldehyde dehydrogenase [NAD(P)+]; ALDEHYDE-DEHYDROGENASE-NADORNOP+-RXN.c.metaexp.CPD-14268_CPD-7885_NAD_NADH; ALDH; aldehyde:NAD(P)+ oxidoreductase): H2O + NAD + tetracosanal = NADH + 4 H+ + Nervonic acid
